# LTB4R, leukotriene B4 receptor (Homo sapiens)

Lipid-related gene in the LIPID MAPS Proteome Database (LMP002255). Gene ID 1241. UniProt Q15722.

Synonyms: BLT1; BLTR; CMKRL1; GPR16; LTB4R1; LTBR1; P2RY7; P2Y7
Map Location: 14q11.2-q12
Function: Receptor for extracellular ATP > UTP and ADP. The activity of this receptor is mediated by G proteins which activate a phosphatidylinositol-calcium second messenger system. May be the cardiac P2Y receptor involved in the regulation of cardiac muscle contraction through modulation of L-type calcium currents. Is a receptor for leukotriene B4, a potent chemoattractant involved in inflammation and immune response.
Ptm: Phosphorylated by GRK6 upon leukotriene B4 binding; which promotes desensitization.
Similarity: Belongs to the G-protein coupled receptor 1 family.
Subcellular Location: Cell membrane; Multi-pass membrane protein.
Tissue Specificity: Expressed at highest levels in heart, skeletal muscle and at lower levels in brain and liver. High level of expression in lymphoid tissues.
Reactome pathways: Leukotriene receptors
GO function: leukotriene B4 receptor activity (IEA); leukotriene receptor activity (TAS); nucleotide binding (TAS)
GO process: cellular component movement (TAS); G-protein coupled receptor signaling pathway (TAS); immune response (TAS); inflammatory response (TAS); muscle contraction (TAS); phospholipase C-activating G-protein coupled receptor signaling pathway (TAS)
GO component: integral component of plasma membrane (TAS); plasma membrane (TAS)
Domains: G protein-coupled receptor, rhodopsin-like; GPCR, rhodopsin-like, 7TM; Leukotriene B4 receptor; Leukotriene B4 type 1 receptor